Reaction: Uracil + D-Ribose 5-phosphate <-> H2O + Pseudouridine 5'-phosphate (SABIO-RK)

Escherichia coli: pseudouridylate synthase (EC 4.2.1.70), psuG (P33025). Source: Molecular identification of pseudouridine-metabolizing enzymes (PMID 18591240).
  H2O + Pseudouridine 5'-phosphate => D-Ribose 5-phosphate + Uracil; cofactor Mn2+; recombinant; 30 °C; concentration(Mn2+) 0.0005 M, concentration(Pseudouridine 5'-phosphate) 0 to 0.0002 M, Km(Pseudouridine 5'-phosphate) 6e-05 M
Escherichia coli: pseudouridylate synthase (EC 4.2.1.70), psuG (P33025). Source: Pseudouridine monophosphate glycosidase: a new glycosidase mechanism (PMID 23066817).
  D-Ribose 5-phosphate + Uracil => Pseudouridine 5'-phosphate + H2O; cofactor Mn2+; rate law Michaelis-Menten; recombinant; 25 °C; concentration(D-Ribose 5-phosphate) 0.001 M, kcat/Km(Uracil) 2.2e+04 ± 3600 M^-1 s^-1, kcat 3.74 ± 0.14 s^-1, concentration(Mn2+) 0.00025 M, concentration(unknown compound) 1e-06 M, concentration(Uracil) 0 to 0.001 M, Km(Uracil) 0.0001696 ± 2.16e-05 M
  Uracil + D-Ribose 5-phosphate => H2O + Pseudouridine 5'-phosphate; cofactor Mn2+
  D-Ribose 5-phosphate + Uracil => H2O + Pseudouridine 5'-phosphate; cofactor Mn2+
  Uracil + D-Ribose 5-phosphate => Pseudouridine 5'-phosphate + H2O; cofactor Mn2+